Organism: Homo sapiens
Location: Membrane; Multi-pass membrane protein
General function: Involved in protein binding
Specific function: Mediates the voltage-dependent potassium ion permeability of excitable membranes. Assuming opened or closed conformations in response to the voltage difference across the membrane, the protein forms a potassium-selective channel through which potassium ions may pass in accordance with their electrochemical gradient
Domains: Ion_trans (PF00520), K_tetra (PF02214)

Associated metabolites:
Potassium

Gene Ontology:
Component: voltage-gated potassium channel complex; membrane; protein complex; macromolecular complex; ion channel complex; cell part; cation channel complex; potassium channel complex
Function: voltage-gated potassium channel activity; potassium channel activity; cation channel activity; ion channel activity; ion transmembrane transporter activity; substrate-specific transmembrane transporter activity; transmembrane transporter activity; transporter activity; protein binding; binding
Process: cation transport; transmembrane transport; ion transport; transport; establishment of localization; monovalent inorganic cation transport; potassium ion transport

References:
PMID 15489334, PMID 16710414, PMID 1986382, PMID 7829094, PMID 1373731, PMID 1547020

Protein: Potassium voltage-gated channel subfamily A member 3 (gene KCNA3, UniProt P22001, HMDBP10847, locus 1p13.3); also called HGK5, HLK3, HPCN3, Voltage-gated K(+) channel HuKIII, Voltage-gated potassium channel subunit Kv1.3